An enzyme

Reaction
Similar to that of carboxypeptidase A (EC 3.4.17.1), but with a preference for bulkier C-terminal residues

The enzyme described above: carboxypeptidase A2
EC 3.4.17.15
Class: Hydrolases > Acting on peptide bonds (peptidases) > Metallocarboxypeptidases
Also called: CPA2

Comment
Isolated from rat pancreas but not present in cattle pancreas. In peptidase family M14 (carboxypeptidase A family).

Orthologs
carboxypeptidase A2 (CPA2, K01298): human CPA2

History
EC 3.4.17.15 created 1992

References
Gardell SJ et al. A novel rat carboxypeptidase, CPA2: characterization, molecular cloning, and evolutionary implications on substrate specificity in the carboxypeptidase gene family. J Biol Chem 263:17828-36 (1988) PMID:3182871
